Organism: Desulfitobacterium hafniense (strain Y51)

Sub-pathway: (S)-dihydroorotate from bicarbonate
Step 2 of 3: Aspartate carbamoyltransferase catalytic subunit, gene pyrB (DSY2862), UniProt Q24TJ1, EC 2.1.3.2
  carbamoyl phosphate + L-aspartate = N-carbamoyl-L-aspartate + phosphate + H(+) [RHEA:20013]
  Function: Catalyzes the condensation of carbamoyl phosphate and aspartate to form carbamoyl aspartate and inorganic phosphate, the committed step in the de novo pyrimidine nucleotide biosynthesis pathway.
  Evidence for the pathway: by sequence model

Pathway: UMP biosynthesis via de novo pathway (pyrimidine metabolism) in Desulfitobacterium hafniense (strain Y51).
